Reaction: (R)-lactate + an electron-transfer quinone = an electron-transfer quinol + pyruvate
Mass and charge balanced.

The same reaction in each source database:
- MetaCyc: an electron-transfer quinone + (R)-lactate => an electron-transfer quinol + pyruvate
- ModelSEED: D-Lactate + ETR-Quinones = Pyruvate + ETR-Quinols

Names: DLACTDEHYDROGFAD-RXN.c; DLACTDEHYDROGFAD-RXN.p; DLACTDEHYDROGFAD-RXN.w; D-lactate dehydrogenase (quinone)
EC numbers: 1.1.-.-; 1.1.5.12 (D-lactate dehydrogenase (quinone))
Source identifiers: MetaCyc RXN-20917, ModelSEED rxn19575, ModelSEED rxn19601, ModelSEED rxn27821
MetaNetX MNXR175410
